Zearalenone (part 2 of 2)
Sus scrofa, Comparative Toxicogenomics Database, MeSH D015025

- [deoxynivalenol co-treated with Zearalenone co-treated with fumonisin B1] results in increased expression of IL6 mRNA (PMID 23688591)
- [deoxynivalenol co-treated with Zearalenone] results in increased expression of IL6 mRNA (PMID 23688591)
- deoxynivalenol promotes the reaction [Zearalenone results in increased expression of IL6 protein] (PMID 32783910)
- [nivalenol co-treated with Zearalenone co-treated with fumonisin B1] results in increased expression of IL6 mRNA (PMID 23688591)
- [nivalenol co-treated with Zearalenone] results in decreased expression of IL6 mRNA (PMID 23688591)
- [nivalenol co-treated with Zearalenone] results in increased expression of IL6 mRNA (PMID 23688591)
- [Zearalenone co-treated with fumonisin B1] results in increased expression of IL6 mRNA (PMID 23688591)
- Zearalenone promotes the reaction [deoxynivalenol results in increased expression of IL6 protein] (PMID 32783910)
- [Heterocyclic Compounds results in decreased activity of NFE2L2 protein] inhibits the reaction [Proanthocyanidins inhibits the reaction [Zearalenone results in decreased expression of NFE2L2 mRNA]] (PMID 35489465, 35489465)
- [Heterocyclic Compounds results in decreased activity of NFE2L2 protein] inhibits the reaction [Proanthocyanidins inhibits the reaction [Zearalenone results in decreased expression of NFE2L2 protein]] (PMID 35489465)
- [Heterocyclic Compounds results in decreased activity of NFE2L2 protein] inhibits the reaction [Proanthocyanidins inhibits the reaction [Zearalenone results in decreased expression of NQO1 mRNA]] (PMID 35489465)
- [Heterocyclic Compounds results in decreased activity of NFE2L2 protein] inhibits the reaction [Proanthocyanidins inhibits the reaction [Zearalenone results in decreased expression of NQO1 protein]] (PMID 35489465)
- Proanthocyanidins inhibits the reaction [Zearalenone results in decreased expression of NFE2L2 mRNA] (PMID 35489465)
- Proanthocyanidins inhibits the reaction [Zearalenone results in decreased expression of NFE2L2 protein] (PMID 35489465)
- [Dextran Sulfate co-treated with Zearalenone] results in increased expression of NLRP3 mRNA (PMID 30270565)
- [Dextran Sulfate co-treated with Zearalenone] results in increased expression of NLRP3 protein (PMID 30270565)
- Dextran Sulfate inhibits the reaction [Zearalenone results in increased expression of NLRP3 mRNA] (PMID 30270565)
- Zearalenone inhibits the reaction [Dextran Sulfate results in increased expression of NLRP3 mRNA] (PMID 30270565)
- Zearalenone inhibits the reaction [Dextran Sulfate results in increased expression of NLRP3 protein] (PMID 30270565)
- Proanthocyanidins inhibits the reaction [Zearalenone results in decreased expression of NQO1 mRNA] (PMID 35489465)
- Proanthocyanidins inhibits the reaction [Zearalenone results in decreased expression of NQO1 protein] (PMID 35489465)
- Acetylcysteine inhibits the reaction [Zearalenone results in decreased expression of PTX3 mRNA] (PMID 26386189)
- [Dextran Sulfate co-treated with Zearalenone] results in increased expression of PYCARD mRNA (PMID 30270565)
- [Dextran Sulfate co-treated with Zearalenone] results in increased expression of PYCARD protein (PMID 30270565)
- [deoxynivalenol co-treated with nivalenol co-treated with Zearalenone co-treated with fumonisin B1] results in increased expression of TNF mRNA (PMID 23688591)
- [deoxynivalenol co-treated with nivalenol co-treated with Zearalenone] results in increased expression of TNF mRNA (PMID 23688591)
- [deoxynivalenol co-treated with Zearalenone co-treated with fumonisin B1] results in increased expression of TNF mRNA (PMID 23688591)
- [deoxynivalenol co-treated with Zearalenone] results in increased expression of TNF mRNA (PMID 23688591)
- deoxynivalenol promotes the reaction [Zearalenone results in increased expression of TNF protein] (PMID 32783910)
- [nivalenol co-treated with Zearalenone co-treated with fumonisin B1] results in increased expression of TNF mRNA (PMID 23688591)
- [nivalenol co-treated with Zearalenone] results in increased expression of TNF mRNA (PMID 23688591)
- [Zearalenone co-treated with deoxynivalenol] results in decreased expression of TNF mRNA (PMID 18296887)
- [Zearalenone co-treated with fumonisin B1] results in increased expression of TNF mRNA (PMID 23688591)
- Zearalenone promotes the reaction [deoxynivalenol results in increased expression of TNF protein] (PMID 32783910)
- Zearalenone results in decreased expression of and results in decreased secretion of TNF protein (PMID 23727178)
- Zearalenone results in increased expression of and results in increased secretion of TNF protein (PMID 23727178)
- Acetylcysteine inhibits the reaction [Zearalenone results in decreased expression of TNFAIP6 mRNA] (PMID 26386189)
- Acetylcysteine inhibits the reaction [fumonisin B1 promotes the reaction [Zearalenone results in increased expression of TP53 mRNA]] (PMID 29109043)
- Acetylcysteine inhibits the reaction [Zearalenone promotes the reaction [fumonisin B1 results in increased expression of TP53 mRNA]] (PMID 29109043)
- Acetylcysteine promotes the reaction [deoxynivalenol inhibits the reaction [Zearalenone results in increased expression of TP53 mRNA]] (PMID 29109043)
- deoxynivalenol inhibits the reaction [Zearalenone results in increased expression of TP53 mRNA] (PMID 29109043)
- fumonisin B1 inhibits the reaction [deoxynivalenol inhibits the reaction [Zearalenone results in increased expression of TP53 mRNA]] (PMID 29109043)
- fumonisin B1 promotes the reaction [Zearalenone results in increased expression of TP53 mRNA] (PMID 29109043)
- Zearalenone promotes the reaction [[deoxynivalenol co-treated with fumonisin B1] results in increased expression of TP53 mRNA] (PMID 29109043)
- Zearalenone promotes the reaction [fumonisin B1 results in increased expression of TP53 mRNA] (PMID 29109043)
- Acetylcysteine inhibits the reaction [Zearalenone results in decreased expression of ZP3 mRNA] (PMID 26386189)

Effects on cell and tissue processes:
- Zearalenone results in increased apoptotic chromosome condensation, in Spleen, Cell Nucleus (PMID 34933075)
- deoxynivalenol promotes the reaction [Zearalenone results in increased apoptotic process], in Kidney, Cell Line (PMID 29109043)
- fumonisin B1 promotes the reaction [deoxynivalenol promotes the reaction [Zearalenone results in increased apoptotic process]], in Kidney, Cell Line (PMID 29109043)
- fumonisin B1 promotes the reaction [Zearalenone promotes the reaction [deoxynivalenol results in increased apoptotic process]], in Kidney, Cell Line (PMID 29109043)
- fumonisin B1 promotes the reaction [Zearalenone results in increased apoptotic process], in Kidney, Cell Line (PMID 29109043)
- Zearalenone promotes the reaction [deoxynivalenol promotes the reaction [fumonisin B1 results in increased apoptotic process]], in Kidney, Cell Line (PMID 29109043)
- Zearalenone promotes the reaction [deoxynivalenol results in increased apoptotic process], in Kidney, Cell Line (PMID 29109043)
- Zearalenone promotes the reaction [fumonisin B1 promotes the reaction [deoxynivalenol results in increased apoptotic process]], in Kidney, Cell Line (PMID 29109043)
- Zearalenone promotes the reaction [fumonisin B1 results in increased apoptotic process], in Kidney, Cell Line (PMID 29109043)
- Zearalenone results in increased apoptotic process, in Intestine, Small, Cell Line (PMID 28608607)
- Zearalenone results in increased apoptotic process, in Kidney, Cell Line (PMID 29109043)
- Zearalenone results in increased apoptotic process, in Granulosa Cells, Cells, Cultured (PMID 32439583)
- Acetylcysteine inhibits the reaction [Zearalenone results in increased cell death], in Kidney, Cell Line (PMID 29109043)
- Zearalenone results in increased cell death, in Kidney, Cell Line (PMID 29109043)
- [Heterocyclic Compounds results in decreased activity of NFE2L2 protein] inhibits the reaction [Proanthocyanidins inhibits the reaction [Zearalenone results in decreased cell redox homeostasis]], in Testis, Cells, Cultured (PMID 35489465)
- [Heterocyclic Compounds results in decreased activity of NFE2L2 protein] inhibits the reaction [Proanthocyanidins inhibits the reaction [[Zearalenone results in decreased cell redox homeostasis] which results in decreased abundance of Antioxidants]], in Testis, Cells, Cultured (PMID 35489465)
- Proanthocyanidins inhibits the reaction [Zearalenone results in decreased cell redox homeostasis], in Testis, Cells, Cultured (PMID 35489465)
- Proanthocyanidins inhibits the reaction [[Zearalenone results in decreased cell redox homeostasis] which results in decreased abundance of Antioxidants], in Testis, Cells, Cultured (PMID 35489465)
- Zearalenone results in decreased cell redox homeostasis, in Testis, Cells, Cultured (PMID 35489465)
- [Zearalenone results in decreased cell redox homeostasis] which results in decreased abundance of Antioxidants, in Testis, Cells, Cultured (PMID 35489465)
- Acetylcysteine inhibits the reaction [Zearalenone results in decreased establishment of secretory granule localization], in Cumulus Cells (PMID 26386189)
- Zearalenone results in decreased establishment of secretory granule localization, in Cumulus Cells (PMID 26386189)
- Acetylcysteine inhibits the reaction [Zearalenone results in increased glutathione metabolic process], in Oocytes (PMID 26386189)
- Acetylcysteine inhibits the reaction [[Zearalenone results in increased glutathione metabolic process] which results in decreased abundance of Glutathione], in Oocytes (PMID 26386189)
- Zearalenone results in increased glutathione metabolic process, in Oocytes (PMID 26386189)
- [Zearalenone results in increased glutathione metabolic process] which results in decreased abundance of Glutathione, in Oocytes (PMID 26386189)
- Zearalenone results in decreased glutathione peroxidase activity, in Lymph Nodes (PMID 31760079)
- Zearalenone results in decreased glutathione peroxidase activity, in Ileum (PMID 31760079)
- deoxynivalenol promotes the reaction [Zearalenone results in increased host-mediated regulation of intestinal microbiota composition], in Cecum (PMID 32783910)
- Zearalenone promotes the reaction [deoxynivalenol results in increased host-mediated regulation of intestinal microbiota composition], in Cecum (PMID 32783910)
- Zearalenone results in increased host-mediated regulation of intestinal microbiota composition, in Cecum (PMID 32783910)
- deoxynivalenol promotes the reaction [Zearalenone promotes the reaction [fumonisin B1 results in increased lipid catabolic process]], in Kidney, Cell Line (PMID 29109043)
- fumonisin B1 promotes the reaction [deoxynivalenol promotes the reaction [Zearalenone results in increased lipid catabolic process]], in Kidney, Cell Line (PMID 29109043)
- fumonisin B1 promotes the reaction [Zearalenone promotes the reaction [deoxynivalenol results in increased lipid catabolic process]], in Kidney, Cell Line (PMID 29109043)
- Zearalenone promotes the reaction [deoxynivalenol results in increased lipid catabolic process], in Kidney, Cell Line (PMID 29109043)
- Zearalenone promotes the reaction [fumonisin B1 results in increased lipid catabolic process], in Kidney, Cell Line (PMID 29109043)
- Zearalenone results in increased lipid catabolic process, in Intestine, Small, Cell Line (PMID 28608607)
- Zearalenone results in increased lipid catabolic process, in Ileum (PMID 31760079)
- Zearalenone results in increased lipid catabolic process, in Lymph Nodes (PMID 31760079)
- [Zearalenone results in increased lipid catabolic process] which results in increased abundance of Malondialdehyde, in Ileum (PMID 31760079)
- [Zearalenone results in increased lipid catabolic process] which results in increased abundance of Malondialdehyde, in Lymph Nodes (PMID 31760079)
- Zearalenone affects negative regulation of cell population proliferation, in Monocytes (PMID 23727178)
- [deoxynivalenol co-treated with Zearalenone] results in increased negative regulation of eating behavior (PMID 32783910)
- Zearalenone affects negative regulation of inflammatory response, in Liver (PMID 23727178)
- [deoxynivalenol co-treated with Zearalenone] results in increased negative regulation of multicellular organism growth, in Body Regions (PMID 32783910)
- Acetylcysteine inhibits the reaction [Zearalenone results in decreased ovarian cumulus expansion], in Cumulus Cells (PMID 26386189)
- Zearalenone results in decreased ovarian cumulus expansion, in Cumulus Cells (PMID 26386189)
- Acetylcysteine inhibits the reaction [Zearalenone results in decreased polar body extrusion after meiotic divisions], in Oocytes (PMID 26386189)
- Zearalenone results in decreased polar body extrusion after meiotic divisions, in Oocytes (PMID 26386189)
- [Heterocyclic Compounds results in decreased activity of NFE2L2 protein] inhibits the reaction [Proanthocyanidins inhibits the reaction [Zearalenone results in increased positive regulation of apoptotic process]], in Testis, Cells, Cultured (PMID 35489465)
- Proanthocyanidins inhibits the reaction [Zearalenone results in increased positive regulation of apoptotic process], in Testis, Cells, Cultured (PMID 35489465)
- Zearalenone results in increased positive regulation of apoptotic process, in Granulosa Cells, Cells, Cultured (PMID 29758222)
- Zearalenone results in increased positive regulation of apoptotic process, in Testis, Cells, Cultured (PMID 35489465)
- Zearalenone results in increased positive regulation of cell death, in Intestine, Small, Epithelial Cells, Cells, Cultured (PMID 25455459)
- [Heterocyclic Compounds results in decreased activity of NFE2L2 protein] inhibits the reaction [Proanthocyanidins inhibits the reaction [Zearalenone results in increased positive regulation of cellular response to oxidative stress]], in Testis, Cells, Cultured (PMID 35489465)
- Proanthocyanidins inhibits the reaction [Zearalenone results in increased positive regulation of cellular response to oxidative stress], in Testis, Cells, Cultured (PMID 35489465)
- Zearalenone results in increased positive regulation of cellular response to oxidative stress, in Testis, Cells, Cultured (PMID 35489465)
- Zearalenone affects positive regulation of cytokine production involved in inflammatory response, in Jejunum, Epithelial Cells, Cell Line (PMID 23688591)
- Zearalenone affects positive regulation of inflammatory response, in Spleen (PMID 23727178)
- Acetylcysteine inhibits the reaction [Zearalenone results in decreased positive regulation of oocyte maturation], in Oocytes (PMID 26386189)
- Zearalenone results in decreased positive regulation of oocyte maturation, in Oocytes (PMID 26386189)
- Acetylcysteine inhibits the reaction [Zearalenone results in increased positive regulation of reactive oxygen species biosynthetic process], in Oocytes (PMID 26386189)
- Zearalenone results in increased positive regulation of reactive oxygen species biosynthetic process, in Oocytes (PMID 26386189)
- Zearalenone affects positive regulation of respiratory burst involved in inflammatory response, in Monocytes (PMID 23727178)
- [Zearalenone co-treated with deoxynivalenol co-treated with fumonisin B1] results in increased reactive oxygen species biosynthetic process, in Kidney, Cell Line (PMID 29109043)
- [Zearalenone co-treated with deoxynivalenol] results in increased reactive oxygen species biosynthetic process, in Kidney, Cell Line (PMID 29109043)
- Zearalenone results in increased reactive oxygen species biosynthetic process, in Intestine, Small, Cell Line (PMID 28608607)
- Zearalenone affects regulation of cellular response to oxidative stress, in Spleen (PMID 23727178)
- Zearalenone affects regulation of mitochondrial membrane potential, in Intestine, Small, Cell Line (PMID 28608607)
- Zearalenone results in decreased response to toxic substance, in Intestinal Mucosa, Cell Line (PMID 30270565)
- [Zearalenone results in decreased response to toxic substance] which results in decreased susceptibility to Dextran Sulfate, in Intestinal Mucosa, Cell Line (PMID 30270565)
- Acetylcysteine inhibits the reaction [Zearalenone promotes the reaction [fumonisin B1 promotes the reaction [deoxynivalenol results in decreased superoxide dismutase activity]]], in Kidney, Cell Line (PMID 29109043)
- Zearalenone promotes the reaction [deoxynivalenol results in decreased superoxide dismutase activity], in Kidney, Cell Line (PMID 29109043)
- Zearalenone promotes the reaction [fumonisin B1 promotes the reaction [deoxynivalenol results in decreased superoxide dismutase activity]], in Kidney, Cell Line (PMID 29109043)
- Zearalenone results in decreased superoxide dismutase activity, in Lymph Nodes (PMID 31760079)
- Zearalenone results in decreased superoxide dismutase activity, in Ileum (PMID 31760079)
